MNXR151283: protochlorophyllide-a:ferredoxin C-8(1)-oxidoreductase

Reaction: 2 a reduced ferredoxin [iron-sulfur] cluster + 2 H(+) + 2,4-divinyl protochlorophyllide a = 2 an oxidized ferredoxin [iron-sulfur] cluster + protochlorophyllide
Mass and charge balanced.
EC numbers: 1.3.7.13 (3,8-divinyl protochlorophyllide a 8-vinyl-reductase (ferredoxin))

The same reaction in each source database:
- KEGG R11519 (protochlorophyllide-a:ferredoxin C-8(1)-oxidoreductase): Protochlorophyllide + 2 Oxidized ferredoxin <=> Divinylprotochlorophyllide + 2 Reduced ferredoxin + 2 H+
